Organism: Pseudomonas fluorescens (strain SBW25)

Sub-pathway: (R)-lactate from methylglyoxal
Step 2 of 2: Hydroxyacylglutathione hydrolase, gene gloB (PFLU_2643), UniProt C3K9Q0, EC 3.1.2.6
  an S-(2-hydroxyacyl)glutathione + H2O = a 2-hydroxy carboxylate + glutathione + H(+) [RHEA:21864]
  Cofactors: Zn(2+)
  Function: Thiolesterase that catalyzes the hydrolysis of S-D-lactoyl-glutathione to form glutathione and D-lactic acid.
  Evidence for the pathway: by sequence model

Pathway: methylglyoxal degradation (secondary metabolite metabolism) in Pseudomonas fluorescens (strain SBW25).
